Pyridoxal 5'-phosphate salvage in Gluconobacter oxydans (strain 621H) (Gluconobacter suboxydans)

Class: Cofactor metabolism

Sub-pathway: pyridoxal 5'-phosphate from pyridoxamine 5'-phosphate
Step 1 of 1: Pyridoxine/pyridoxamine 5'-phosphate oxidase, gene pdxH (GOX1988), UniProt Q5FPH2, EC 1.4.3.5
  pyridoxamine 5'-phosphate + O2 + H2O = pyridoxal 5'-phosphate + H2O2 + NH4(+) [RHEA:15817]
  pyridoxine 5'-phosphate + O2 = pyridoxal 5'-phosphate + H2O2 [RHEA:15149]
  Cofactors: FMN
  Function: Catalyzes the oxidation of either pyridoxine 5'-phosphate (PNP) or pyridoxamine 5'-phosphate (PMP) into pyridoxal 5'-phosphate (PLP).
  Evidence for the pathway: by sequence model

Sub-pathway: pyridoxal 5'-phosphate from pyridoxine 5'-phosphate
Step 1 of 1: Pyridoxine/pyridoxamine 5'-phosphate oxidase, gene pdxH (GOX1988), UniProt Q5FPH2, EC 1.4.3.5
  pyridoxamine 5'-phosphate + O2 + H2O = pyridoxal 5'-phosphate + H2O2 + NH4(+) [RHEA:15817]
  pyridoxine 5'-phosphate + O2 = pyridoxal 5'-phosphate + H2O2 [RHEA:15149]
  Cofactors: FMN
  Evidence for the pathway: by sequence model
